Hsd11b2 (MGI:MGI:104720)
GO-CAM causal activity model. Organism: Mus musculus.

Annotated activities:
- Hsd11b2 acts causally upstream of or within female pregnancy [mutant phenotype: PMID 23677469]